A compound

Properties:
  Formula: C95H156N8O28P2(C40H64N8O21)n-1

Reactions:
  Undecaprenyl-diphospho-N-acetylmuramoyl-(N-acetylglucosamine)-L-alanyl-D-glutamyl-meso-2,6-diaminopimeloyl-D-alanyl-D-alanine + this compound <=> di-trans,poly-cis-Undecaprenyl diphosphate + this compound (R04519, EC 2.4.99.28)

Classification:
  Lipids > PR  Prenol lipids > PR03 Polyprenols > PR0303 Bactoprenol diphosphates

Name of this compound: [GlcNAc-(1->4)-Mur2Ac(oyl-L-Ala-g-D-Glu-A2pm-D-Ala-D-Ala)]n-diphosphoundecaprenol
KEGG compound C11827
Also called: [GlcNAc-(1->4)-Mur2Ac(oyl-L-Ala-g-D-Glu-A2pm-D-Ala-D-Ala)]n+1-diphosphoundecaprenol

Comment:
  Same as: G10557

Cross-references:
  PubChem: 13991
  ChEBI: 10151
